# inner membrane transporter RhtA
KEGG ortholog K11939
Symbol: rhtA

Functional classification:
KEGG Orthology (KO) > Brite Hierarchies > Protein families: signaling and cellular processes > Transporters
Transporters > Other transporters > Electrochemical potential-driven transporters

Genes in model organisms:
Escherichia coli K-12 MG1655: rhtA
Pseudomonas aeruginosa PAO1: PA1360

Cross-references:
COG: COG5006
TC: 2.A.7.3.6

References:
Livshits VA et al. Identification and characterization of the new gene rhtA involved in threonine and homoserine efflux in Escherichia coli. Res Microbiol 154:123-35 (2003) doi:10.1016/S0923-2508(03)00036-6
